SynGO synapse annotation of Itpr1
GO-CAM causal activity model. Organism: Rattus norvegicus.
Rationale: IP3R1 was found in postsynaptic ER by immunolabeling of rat cerebellar slices previously embedded in an agarose matrix. 14/3/2017 Pim - Authors use an antibody to "the IP3R" receptor produced in (Mignery et al., 1989, PMID:2554146). There are multiple IP3R genes known today (in mouse 3: Itpr1-3). The antibody was generated to aa 482-500 (llghpphmnvnpqqpa-some aa's missing) of clone pcd 6035 (traced back to accession AAA88319.1). This sequence was blasted against the mouse refseq database. This region does show no detectable sequence similarity with the with the mouse and rat Itpr2 and Itpr3 genes. Results BLAST search: mus Itpr1: 3-11 mus Itpr2: NA mus Itpr3: NA rat Itpr2: 3-15 evalue rat Itpr2: 2.3 evalue rat Irpr3: NA - I approve annotation against rat Itpr1 using the featured antibody generated on mouse sequence.. Experimental description: Male Sprague-Dawley rats were used

Annotated activities:
1. activity of Itpr1 [PMID 1311032]
   occurs in: membrane (part of smooth endoplasmic reticulum membrane (part of postsynapse (part of cerebellum))) [PMID 1311032]

2. activity of Itpr1 [PMID 1311032]
   occurs in: membrane (part of smooth endoplasmic reticulum membrane (part of postsynapse)) [PMID 1311032]

Gene products: Itpr1